IAA biosynthesis I

Organism: Oryza sativa
Source: Plant Reactome R-OSA-1119486; GO: obsolete indoleacetic acid biosynthetic process via tryptophan (GO:0009848)

IAA biosynthesis I: IAA (auxin, indole-3-acetic acid) de novo synthesis

Part of: Hormone signaling, transport, and metabolism

Steps, following the curated links (steps without a link are placed after those that make their inputs):

Reaction 1: Aromatic-L-amino-acid decarboxylase
Reaction: L-Trp -> CO2 + tryptamine
Location: cytosol
Catalyst: Tryptophan decarboxylase, aromatic-L-amino-acid decarboxylase activity (EC 4.1.1.28)
L-tryptophan is converted into tryptamine by enzymatic activity of aromatic-L-amino-acid decarboxylase.
Where:
  L-Trp = L-tryptophan zwitterion
  Tryptophan decarboxylase = any of Tryptophan decarboxylase (LOC_OS08G04560.1) (Os08g0140500), Tryptophan decarboxylase (LOC_OS05G43510.1), Tryptophan decarboxylase (LOC_OS01G56380.1) (TYDC), Tryptophan decarboxylase (LOC_OS10G23900.1) (Os10g0380800), Tryptophan decarboxylase (LOC_OS10G26110.1), Tryptophan decarboxylase (LOC_OS08G04540.1) (TDC1), Tryptophan decarboxylase (LOC_OS07G25590.1) (TDC2)
Next: step 7, step 2
Leads on, in another pathway, to: Strictosidine synthase (in Secologanin and strictosidine biosynthesis); tryptamine+NAD(P)H+H++O2->serotonin+NAD(P)++H2 (in Hydroxycinnamic acid serotonin amides biosynthesis)

Reaction 2: tryptamine+O2+NADPH->N-hydroxyl-tryptamine+H2O+NADP+
Reaction: tryptamine + O2 + NADPH + H+ -> N-hydroxyl-tryptamine + H2O + NADP+
Location: cytosol
Catalyst: YUCCA like, oxidoreductase activity, acting on paired donors, with incorporation or reduction of molecular oxygen, NAD(P)H as one donor, and incorporation of one atom of oxygen (EC 1.14.13)
Where:
  YUCCA like = any of YUCCA like (LOC_OS01G45760.1), flavin monooxygenase (LOC_OS01G53200.1) (Os01g0732700), flavin monooxygenase (LOC_OS05G45240.1)
Next: step 3

Reaction 3: N-hydroxyl-tryptamine->indole-3-acetaldoxime
Reaction: N-hydroxyl-tryptamine -> indole-3-acetaldoxime
Location: cytosol
Where:
  indole-3-acetaldoxime = indol-3-ylacetaldehyde oxime
Next: step 5, step 4

Reaction 4: L-tryptophan+NADPH+O2->indole-3-acetaldoxime+CO2+NADP++H2O
Reaction: L-Trp + NADPH + H+ + O2 -> indole-3-acetaldoxime + CO2 + NADP+ + H2O
Location: cytosol
Catalyst: Tryptophan monooxygenase, tryptophan N-monooxygenase activity (EC 1.14.14.156)
Tryptophan monooxygenase converts L-tryptophan to indol-3-acetaldoxime
Where:
  Tryptophan monooxygenase = any of Tryptophan monooxygenase (LOC_OS04G08828.1) (Os04g0171800), Tryptophan monooxygenase (LOC_OS04G08824.1) (Os04g0171600), Tryptophan monooxygenase (LOC_OS03G37290.1) (Os03g0570100)
PMID: 22447967
Next: step 5, step 10

Reaction 5: indole-3-acetaldoxime->indole-3-acetonitrile+H2O
Reaction: indole-3-acetaldoxime -> indole-3-acetonitrile + H2O
Location: cytosol
Catalyst: Indole-3-acetaldoxime dehydratase, indoleacetaldoxime dehydratase activity (EC 4.8.1.3)
Indole-3-acetaldoxime dehydratase converts Indole-3-acetaldoxime to indole-3-acetonitrile
Where:
  Indole-3-acetaldoxime dehydratase = any of Indole-3-acetaldoxime dehydratase (LOC_OS01G12740.1), Indole-3-acetaldoxime dehydratase (LOC_OS01G12750.1), Indole-3-acetaldoxime dehydratase (LOC_OS01G12770.1), Indole-3-acetaldoxime dehydratase (LOC_OS01G12760.1) (LOC4327183)
PMID: 22447967
Next: step 6

Reaction 6: indole-3-acetonitrile+H2O->ammonia+indole-3-acetate
Reaction: indole-3-acetonitrile + H2O -> NH3 + IAA
Location: cytosol
Catalyst: Indole-3-acetonitrile nitrilase, nitrilase activity (EC 3.5.5.1)
Indole-3-acetonitrile nitrilase converts Indole-3-acetonitrile to indole-3-acetate
Where:
  IAA = indole-3-acetic acid
  Indole-3-acetonitrile nitrilase = any of Indole-3-acetonitrile nitrilase (LOC_OS02G42330.1) (Os02g0635000), Indole-3-acetonitrile nitrilase (LOC_OS02G42350.1) (NIT4)

Reaction 7: tryptamine+H2O+O2->ammonia+indole acetaldehyde+H2O2
Reaction: tryptamine + H2O + O2 -> NH3 + indole acetaldehyde + H2O2
Location: cytosol
Catalyst: Amine oxidase, primary methylamine oxidase activity (EC 1.4.3.21)
amine oxidase converts tryptamine to indole acetaldehyde
Where:
  indole acetaldehyde = indol-3-ylacetaldehyde
  Amine oxidase = any of Amine oxidase (Os06g0338200), Amine oxidase (Os06g0338700), Amine oxidase (Os07g0572100)
PMID: 22447967
Next: step 10

Reaction 8: Tryptophan aminotransferase
Reaction: 2OG + L-Trp -> L-Glu + indole-3-pyruvate
Location: cytosol
Catalyst: Tryptophan aminotransferase, L-tryptophan:2-oxoglutarate transaminase activity (EC 2.6.1.27)
Tryptophan aminotransferase converts L-tryptophan to indole-3-pyruvate
Where:
  2OG = 2-oxoglutarate(2-)
  L-Glu = L-glutamate(1-)
  indole-3-pyruvate = 3-(indol-3-yl)pyruvic acid
  Tryptophan aminotransferase = any of Tryptophan aminotransferase (LOC_OS05G07720.1) (TAR1), Tryptophan aminotransferase (LOC_OS01G07500.1) (TAR2)
PMID: 22447967
Next: step 9

Reaction 9: Indole-3-pyruvate decarboxylase
Reaction: indole-3-pyruvate -> CO2 + indole acetaldehyde
Location: cytosol
Catalyst: Indole-3-pyruvic acid decarboxylase, indolepyruvate decarboxylase activity (EC 4.1.1.74)
Indole-3-pyruvate decarboxylase converts indole-3-pyruvate to indole acetaldehyde
Where:
  Indole-3-pyruvic acid decarboxylase = any of Indole-3-pyruvic acid decarboxylase (LOC_OS07G49250.1) (PDC3), Indole-3-pyruvic acid decarboxylase (LOC_OS05G39310.1) (PDC1), tartronate-semialdehyde synthase (Os01g0160100), Indole-3-pyruvic acid decarboxylase (LOC_OS03G18220.1) (PDC2), Indole-3-pyruvic acid decarboxylase (LOC_OS05G39320.1) (Os05g0469800)
PMID: 22447967
Next: step 10

Reaction 10: Indole-3-acetaldehyde oxidase
Reaction: indole acetaldehyde + O2 + H2O -> IAA + H2O2
Location: cytosol
Catalyst: Indole-3-acetaldehyde oxidase, indole-3-acetaldehyde oxidase activity (EC 1.2.3.7)
Indole-3-acetaldehyde oxidase converts indole-3-acetaldehyde to indole-3-acetate
Where:
  Indole-3-acetaldehyde oxidase = any of Indole-3-acetaldehyde oxidase (LOC_OS07G18120.1) (Os07g0281700), Indole-3-acetaldehyde oxidase (LOC_OS10G04860.1) (Os10g0138100), Indole-3-acetaldehyde oxidase (LOC_OS03G57680.1) (Os03g0790700), Indole-3-acetaldehyde oxidase (LOC_OS03G57690.1) (Os03g0790900)
PMID: 22447967

Reaction 11: indole-3-pyruvate+O2+NADPH+H+->indole-3-acetate+CO2+NADP++H2O
Reaction: indole-3-pyruvate + O2 + NADPH + H+ -> IAA + CO2 + NADP+ + H2O
Location: cytosol
Catalyst: YUCCA like, oxidoreductase activity, acting on paired donors, with incorporation or reduction of molecular oxygen, NAD(P)H as one donor, and incorporation of one atom of oxygen (EC 1.14.13)
A flavin monooxygenase-like enzyme (YUCCA like) converts Indol-3-pyruvic acid to Indol-3-acitic acid.
It is demonstrated that by a quantification method of IPA using liquid chromatography-electrospray ionization-tandem MS that YUC family functions in the conversion of IPA to IAA in Arabidopsis (Arabidopsis thaliana). It is empirically proven that YUC protein expressed in Escherichia coli directly converts IPA to IAA. Indole-3-acetaldehyde is probably not a precursor of IAA in the IPA pathway. It is indicated that YUC proteins catalyze a rate-limiting step of the IPA pathway, which is the main IAA biosynthesis pathway in Arabidopsis
PMID: 22447967, 22025724, 22025721, 22155950

Reaction 12: indole-3-glycerol-phosphate->indole+sn-glycerol-3-phosphate
Reaction: indole-3-glycerol-phosphate -> indole + G3P
Location: cytosol
Where:
  indole-3-glycerol-phosphate = 1-C-(indol-3-yl)glycerol 3-phosphate
  indole = 1H-indole
  G3P = sn-glycerol 3-phosphate(2-)
Next: step 13

Reaction 13: indole+acetate->indole-3-acetate
Reaction: indole + CH3COO- -> IAA
Location: cytosol
Where:
  CH3COO- = acetic acid

Genes (33): LOC4327183, LOC_OS01G12740, LOC_OS01G12750, LOC_OS01G12770.1, LOC_OS01G45760, LOC_OS05G43510, LOC_OS05G45240, LOC_Os10g26110, NIT4, Os01g0160100, Os01g0732700, Os02g0635000, Os03g0570100, Os03g0790700, Os03g0790900, Os04g0171600, Os04g0171800, Os05g0469800, Os06g0338200, Os06g0338700, Os07g0281700, Os07g0572100, Os08g0140500, Os10g0138100, Os10g0380800, PDC1, PDC2, PDC3, TAR1, TAR2, TDC1, TDC2, TYDC